MNXR130649: galactose oxidase

Reaction: Unknown + H2O2 = Guaran + O2
Not balanced or not checked.
Compounds:
- Unknown (MNXM1104963; sabiorkM:7)
- H2O2 (MNXM732620; chebi:16240), H2O2, charge 0, SMILES [H]OO[H]
- Guaran (MNXM167885; sabiorkM:26751)
- O2 (MNXM735438; chebi:15379), O2, charge 0, SMILES O=O
EC numbers: 1.1.3.9 (galactose oxidase)

The same reaction in each source database:
- SABIO-RK 11616: O2 + Guaran = Unknown + H2O2
